Reaction: RNA-3'-phosphate:RNA ligase (cyclizing, AMP-forming)
KEGG reaction R04274

Equation
ATP + RNA 3'-terminal-phosphate <=> AMP + Diphosphate + RNA terminal-2',3'-cyclic-phosphate

Compounds
- ATP (C00002, C10H16N5O13P3)
- Diphosphate (C00013, H4P2O7)
- AMP (C00020, C10H14N5O7P)
- RNA 3'-terminal-phosphate (C03638, C10H18O13P2R2(C5H8O6PR)n)
- RNA terminal-2',3'-cyclic-phosphate (C04312, C10H16O12P2R2(C5H8O6PR)n)

Substrate-product pairs
- RNA 3'-terminal-phosphate / RNA terminal-2',3'-cyclic-phosphate (RC00296)

Enzymes
- RNA 3'-terminal-phosphate cyclase (ATP) (EC 6.5.1.4)

Cross-references
- RHEA: 23979
